Regulation of the EMT Pathway and Tec kinase signaling in Calu-6 compared to U1752
RAF1-MEK1-ERK/AKT axis may confer NSCLC cell lines resistance to erlotinib. Zhi-Hong Xu, et al. Int J Clin Exp Pathol. 2013;6(8):1493-1504. PMC3726964, F3

Regulation of the EMT Pathway and Tec kinase signaling in Calu-6 compared to U1752. This figure was derived from IPA. The colored molecules were genes whose expression altered significantly in Calu-6 compared to U1752. The red color represented up-regulated genes in Calu-6, while the green color represented down-regulated genes in Calu-6. A: Regulation of the EMT Pathway in Calu-6 compared to U1752. TGF-β-EMT was shown, while Wnt-EMT, Notch-EMT and Receptor tyrosine kinase-EMT were not shown. B: Tec kinase signaling in Calu-6 compared to U1752.

Possible Homo sapiens genes, matched automatically to the figure's text: RHOA, SMURF1, SMAD4, HMGA2, ETS1, ZEB2, ID2, ZEB1, FOXC2, CDH1, TLR4, FAS, FOS
